synaptonemal complex protein ZIP1
KEGG ortholog K12768
Symbol: ZIP1

Pathways
* Meiosis - yeast (map04113)

Genes in model organisms
* Saccharomyces cerevisiae (budding yeast): ZIP1
